MNXR177257: RXN-8532.c

Reaction: dehydroabietadiene-diol (MNXM11313) + NADP(+) (MNXM5) + H2O (WATER) = H(+) (MNXM1) + O2 (MNXM735438) + dehydroabietadienol (MNXM738350) + NADPH (MNXM738702)
Mass and charge balanced.
Compounds:
- dehydroabietadiene-diol (MNXM11313; metacycM:CPD-8723), C20H30O2, charge 0, SMILES CC(C)C1=CC=C2C(=C1)CCC1[C@](C)(C(O)O)CCC[C@]21C
- NADP(+) (MNXM5; chebi:58349), C21H25N7O17P3, charge -3, SMILES NC(=O)C1=CC=C[N+]([C@@H]2O[C@H](COP(=O)([O-])OP(=O)([O-])OC[C@H]3O[C@@H](N4C=NC5=C4N=CN=C5N)[C@H](OP(=O)([O-])[O-])[C@@H]3O)[C@@H](O)[C@H]2O)=C1
- H2O (WATER; mnx:WATER), H2O, charge 0, SMILES [H]O[H]
- H(+) (MNXM1; mnx:PROTON), H, charge 1, SMILES [H+]
- O2 (MNXM735438; chebi:15379), O2, charge 0, SMILES O=O
- dehydroabietadienol (MNXM738350; metacycM:CPD-8722), C20H30O, charge 0, SMILES CC(C)C1=CC=C2C(=C1)CCC1[C@](C)(CO)CCC[C@]21C
- NADPH (MNXM738702; chebi:57783), C21H26N7O17P3, charge -4, SMILES NC(=O)C1=CN([C@@H]2O[C@H](COP(=O)([O-])OP(=O)([O-])OC[C@H]3O[C@@H](N4C=NC5=C4N=CN=C5N)[C@H](OP(=O)([O-])[O-])[C@@H]3O)[C@@H](O)[C@H]2O)C=CC1
EC numbers: 1.14.13.-

The same reaction in each source database:
- ModelSEED rxn24988 (RXN-8532.c): NADPH + O2 + H+ + dehydroabietadienol = H2O + NADP + dehydroabietadiene-diol
